Npw
Organism: Mus musculus

Receptors in cell-cell communication lists:
- Npbwr1 (Neuropeptides B/W receptor type 1): listed by Baccin 2020, Cain 2020, CellChatDB v2, CellTalkDB, ConnectomeDB2025, LIANA mouse consensus, NicheNet v1, Skelly 2018; NPW-B signalling; secreted signaling; KEGG: mmu04080; inferred from the human pair; other ligand; curators' verdict: not expressed; PMID 27140610, 12925742, 12130646, 12401809
- Mtnr1a (Melatonin receptor type 1A): listed by LIANA mouse consensus, NicheNet v1; predicted
- Ackr3 (Atypical chemokine receptor 3): listed by NicheNet v1; predicted
- Adra2a (Alpha-2A adrenergic receptor): listed by LIANA mouse consensus
- Agtr2 (Type-2 angiotensin II receptor): listed by NicheNet v1; predicted
- Aplnr (Apelin receptor): listed by NicheNet v1; predicted
- Bdkrb1 (B1 bradykinin receptor): listed by NicheNet v1; predicted
- Bdkrb2 (B2 bradykinin receptor): listed by NicheNet v1; predicted
- C3ar1 (C3a anaphylatoxin chemotactic receptor): listed by NicheNet v1; predicted
- C5ar1 (C5a anaphylatoxin chemotactic receptor 1): listed by NicheNet v1; predicted
- Ccr1 (C-C chemokine receptor type 1): listed by NicheNet v1; predicted
- Ccr10 (C-C chemokine receptor type 10): listed by NicheNet v1; predicted
- Ccr2 (C-C chemokine receptor type 2): listed by NicheNet v1; predicted
- Ccr3 (Probable C-C chemokine receptor type 3): listed by NicheNet v1; predicted
- Ccr4 (C-C chemokine receptor type 4): listed by NicheNet v1; predicted
- Ccr5 (C-C chemokine receptor type 5): listed by NicheNet v1; predicted
- Ccr6 (C-C chemokine receptor type 6): listed by NicheNet v1; predicted
- Ccr7 (C-C chemokine receptor type 7): listed by NicheNet v1; predicted
- Ccr8 (C-C chemokine receptor type 8): listed by NicheNet v1; predicted
- Ccr9 (C-C chemokine receptor type 9): listed by NicheNet v1; predicted
- Cxcr1 (C-X-C chemokine receptor type 1): listed by NicheNet v1; predicted
- Cxcr2 (C-X-C chemokine receptor type 2): listed by NicheNet v1; predicted
- Cxcr3 (C-X-C chemokine receptor type 3): listed by NicheNet v1; predicted
- Cxcr4 (C-X-C chemokine receptor type 4): listed by NicheNet v1; predicted
- Cxcr5 (C-X-C chemokine receptor type 5): listed by NicheNet v1; predicted
- Cxcr6 (C-X-C chemokine receptor type 6): listed by NicheNet v1; predicted
- Fpr1 (N-formyl peptide receptor 1): listed by NicheNet v1; predicted
- Fpr2 (Formyl peptide receptor 2): listed by NicheNet v1; predicted
- Galr1 (Galanin receptor type 1): listed by NicheNet v1; predicted
- Galr2 (Galanin receptor type 2): listed by NicheNet v1; predicted
- Galr3 (Galanin receptor type 3): listed by NicheNet v1; predicted
- Grm4 (Metabotropic glutamate receptor 4): listed by NicheNet v1; predicted
- Grm7 (Metabotropic glutamate receptor 7): listed by LIANA mouse consensus
- Hrh3 (Histamine H3 receptor): listed by NicheNet v1; predicted
- Hrh4 (Histamine H4 receptor): listed by NicheNet v1; predicted
- Htr1a (5-hydroxytryptamine receptor 1A): listed by NicheNet v1; predicted
- Htr1b (5-hydroxytryptamine receptor 1B): listed by NicheNet v1; predicted
- Htr1d (5-hydroxytryptamine receptor 1D): listed by NicheNet v1; predicted
- Htr1f (5-hydroxytryptamine receptor 1F): listed by NicheNet v1; predicted
- Htr5a (5-hydroxytryptamine receptor 5A): listed by NicheNet v1; predicted
- Lpar1 (Lysophosphatidic acid receptor 1): listed by NicheNet v1; predicted
- Lpar2 (Lysophosphatidic acid receptor 2): listed by NicheNet v1; predicted
- Mchr1 (Melanin-concentrating hormone receptor 1): listed by NicheNet v1; predicted
- Mtnr1b (Melatonin receptor type 1B): listed by NicheNet v1; predicted
- Nmur1 (Neuromedin-U receptor 1): listed by NicheNet v1; predicted
- Nmur2 (Neuromedin-U receptor 2): listed by NicheNet v1; predicted
- Npy1r (Neuropeptide Y receptor type 1): listed by NicheNet v1; predicted
- Npy2r (Neuropeptide Y receptor type 2): listed by NicheNet v1; predicted
- Npy4r (Neuropeptide Y receptor type 4): listed by NicheNet v1; predicted
- Npy5r (Neuropeptide Y receptor type 5): listed by NicheNet v1; predicted
- Oprd1 (Delta-type opioid receptor): listed by NicheNet v1; predicted
- Oprk1 (Kappa-type opioid receptor): listed by NicheNet v1; predicted
- Oprl1 (Nociceptin receptor): listed by NicheNet v1; predicted
- Oprm1 (Mu-type opioid receptor): listed by NicheNet v1; predicted
- P2ry14 (P2Y purinoceptor 14): listed by NicheNet v1; predicted
- Ptgdr2 (Prostaglandin D2 receptor 2): listed by NicheNet v1; predicted
- Rxfp3 (Relaxin-3 receptor 1): listed by NicheNet v1; predicted
- Rxfp4 (Relaxin-3 receptor 2): listed by NicheNet v1; predicted
- Sstr1 (Somatostatin receptor type 1): listed by NicheNet v1; predicted
- Sstr2 (Somatostatin receptor type 2): listed by NicheNet v1; predicted
- Sstr3 (Somatostatin receptor type 3): listed by NicheNet v1; predicted
- Sstr4 (Somatostatin receptor type 4): listed by NicheNet v1; predicted
- Sstr5 (Somatostatin receptor type 5): listed by NicheNet v1; predicted